# Tp53 (transformation related protein 53)

Organism: Mus musculus
Source: PhosphoSitePlus regulatory sites

Modified sites with a known effect (29):
- S18 phosphorylation: ISLELPLsQETFSGL | domain P53_TAD | function: activity, induced; molecular association, regulation; protein stabilization; intracellular localization; protein conformation; phosphorylation | process: cell cycle regulation; carcinogenesis, induced; apoptosis, altered; carcinogenesis, inhibited; cell growth, inhibited; apoptosis, induced; transcription, induced; transcription, altered; DNA repair, induced; apoptosis, inhibited; transcription, inhibited; cell growth, altered | protein binding: 14-3-3 beta (induced); p53 (induced); STRAP (induced); NME1 (induced); p21Cip1 (induced) | PMID 10747924; 10781582; 11470783; 12065413; 12186934; 12356735; 12524542; 12857758; 12907610; 12909629; 14729946; 15226436; 15866171; 15975986; 16314418; 16757976; 18089799; 18519674; 18606816; 18769132; 20145032; 20876800; 21887248; 22532570; 25101980; 27568562; 33297931; 34930892; 35210557; 36516759
- T21 phosphorylation: ELPLSQEtFSGLWKL | domain P53_TAD | function: activity, induced; protein stabilization; molecular association, regulation; intracellular localization | process: cell cycle regulation; apoptosis, altered; transcription, altered | protein binding: MDM2 (disrupted); p300 (induced) | PMID 14555661; 16704422; 20818388
- S23 phosphorylation: PLSQETFsGLWKLLP | domain P53_TAD | function: activity, induced; molecular association, regulation; protein stabilization | process: cell cycle regulation; apoptosis, altered; transcription, inhibited; cell growth, altered | protein binding: MDM2 (disrupted) | PMID 12356735; 15343266; 16757976; 20818388
- S37 phosphorylation: PPEDILPsPHCMDDL | function: phosphorylation | note: S37A mutant abrogates the constitutive phosphorylation at S18 (S15 in human) in the BVE system, but not in the mamalian in vitro expression system | PMID 15794754
- S58 phosphorylation: EEFFEGPsEALRVSG | process: apoptosis, inhibited; transcription, induced | note: crucial for induction of transcription of p21, SESN2, Bbc3, and Bax; HIPK2 induced apoptosis is p53 dependent. | PMID 16729035; 19118006
- K98 acetylation: SSFVPSQkTYQGNYG | domain P53 | process: cell cycle regulation; carcinogenesis, inhibited; apoptosis, induced | note: senescence, ferroptosis, failed to develop early-onset tumors | PMID 33303641
- K117 acetylation: FLQSGTAkSVMCTYS | domain P53 | process: cell cycle regulation; carcinogenesis, inhibited; cell growth, inhibited; apoptosis, induced; transcription, induced | note: HDAC6 ablation induces senescence  p21 expression and inhibits cell growth, HDAC6 ablation inhibits HC proliferation after two-thirds  partial hepatectomy (PHx); recruit p300, CBP, and TIP60 onto PD-1 promoter, p53-mediated PD-1 transcription; metabolic inputs to the ferroptosis pathway; increase in C-terminal methylation (K370, K372 dimethylation) and K117 acetylation leads to  induction of pro-apoptotic p53 target genes Bax, Puma, Noxa TrailR2 in response to IR ; senescence, ferroptosis, failed to develop early-onset tumors | PMID 25858503; 31004086; 33303641; 33789902; 35534985; 38040704
- K136 acetylation: KLFCQLAkTCPVQLW | domain P53 | process: carcinogenesis, inhibited | PMID 33303641
- K161 acetylation: VRAMAIYkKSQHMTE | domain P53 | process: cell cycle regulation; carcinogenesis, inhibited; apoptosis, induced; transcription, induced | note: recruit p300, CBP, and TIP60 onto PD-1 promoter, p53-mediated PD-1 transcription; senescence, ferroptosis, failed to develop early-onset tumors | PMID 33303641; 33789902
- K162 acetylation: RAMAIYKkSQHMTEV | domain P53 | process: cell cycle regulation; carcinogenesis, inhibited; apoptosis, induced | note: senescence, ferroptosis, failed to develop early-onset tumors | PMID 33303641
- S180 phosphorylation: CPHHERCsDGDGLAP | domain P53 | function: molecular association, regulation | process: cell growth, induced; transcription, inhibited | other binding: DNA (disrupted) | note: induced lymphomagenesis | PMID 32873634
- S312 phosphorylation: LPTCTSAsPPQKKKP | function: acetylation | process: carcinogenesis, altered; transcription, altered | note: S312AA knock-in mice are more suseptible to tumorigenesis. ; substitution of either alanine or aspartic acid at this site induces acetylation at K370 (K373 in human) | PMID 15794754; 20962274
- K317 acetylation: SASPPQKkKPLDGEY | domain P53_tetramer | process: apoptosis, altered; cell growth, inhibited; apoptosis, induced; transcription, induced; signaling pathway regulation; transcription, altered; translation, altered; apoptosis, inhibited | note: HDAC6 ablation induces senescence  p21 expression and inhibits cell growth, HDAC6 ablation inhibits HC proliferation after two-thirds  partial hepatectomy (PHx); regulates TNF-alpha signaling, p53 K317R mutation affects the response to IR of many  proteins; negatively regulates p53 apoptotic activities after DNA damage | PMID 10990460; 16943427; 18178582; 35534985
- K367 acetylation: RAHSSYLkTKKGQST | function: activity, induced | process: transcription, induced | note: P53K Q/- mice died prematurely due to anemia, loss of hematopoiesis stem cells, Loss of stem cells in the testis,  activation in p53 KQ/- mice without robust p53 stabilization,p53-KQ/- mutant leads to effective suppression of tumor development in a pancreatic ductal adenocarcinoma mouse model, mutant proteins extended the life-span of a PDAC mouse model | PMID 33323382
- K367 ubiquitylation: RAHSSYLkTKKGQST | process: transcription, altered | note: p53K6R (K378/383/369/379/367/370/R) mutant is still ubiquitinated and shows normal stability of p53 before and after DNA damage | PMID 15964796
- K369 ubiquitylation: HSSYLKTkKGQSTSR | process: transcription, altered | note: p53K6R (K378/383/369/379/367/370/R) mutant is still ubiquitinated and shows normal stability of p53 before and after DNA damage | PMID 15964796
- K369 methylation: HSSYLKTkKGQSTSR | function: acetylation | note: increases p53 acetylation at multiple sites | PMID 18280244
- K369 acetylation: HSSYLKTkKGQSTSR | function: activity, induced | process: transcription, induced | note: P53K Q/- mice died prematurely due to anemia, loss of hematopoiesis stem cells, Loss of stem cells in the testis,  activation in p53 KQ/- mice without robust p53 stabilization,p53-KQ/- mutant leads to effective suppression of tumor development in a pancreatic ductal adenocarcinoma mouse model, mutant proteins extended the life-span of a PDAC mouse model | PMID 33323382
- K370 acetylation: SSYLKTKkGQSTSRH | function: activity, induced; molecular association, regulation | process: cell growth, inhibited; apoptosis, induced; transcription, induced | other binding: DNA (induced) | note: HDAC6 ablation induces senescence  p21 expression and inhibits cell growth, HDAC6 ablation inhibits HC proliferation after two-thirds  partial hepatectomy (PHx); P53K Q/- mice died prematurely due to anemia, loss of hematopoiesis stem cells, Loss of stem cells in the testis,  activation in p53 KQ/- mice without robust p53 stabilization,p53-KQ/- mutant leads to effective suppression of tumor development in a pancreatic ductal adenocarcinoma mouse model, mutant proteins extended the life-span of a PDAC mouse model | PMID 21057544; 25758227; 33323382; 35534985
- K370 ubiquitylation: SSYLKTKkGQSTSRH | process: transcription, altered | note: p53K6R (K378/383/369/379/367/370/R) mutant is still ubiquitinated and shows normal stability of p53 before and after DNA damage | PMID 15964796
- S373 phosphorylation: LKTKKGQsTSRHKKT | function: acetylation | note: substitution of either alanine or aspartic acid at this site abrogated p53 acetylation at K379 (K382 in human) | PMID 15794754
- S375 phosphorylation: TKKGQSTsRHKKTMV | function: acetylation | note: S375A (S378 in human) mutant stimulates p53 acetylation at K370 (K373 in human); S375D  mutant (S378 in human)  abrogates constitutive acetylation of p53 at K379 (K382 in human) and does not have any effect on acetylation of K370 (K373 in human) | PMID 15794754
- K378 ubiquitylation: GQSTSRHkKTMVKKV | process: transcription, altered | note: p53K6R (K378/383/369/379/367/370/R) mutant is still ubiquitinated and shows normal stability of p53 before and after DNA damage | PMID 15964796
- K378 acetylation: GQSTSRHkKTMVKKV | function: activity, induced | process: transcription, induced | note: P53K Q/- mice died prematurely due to anemia, loss of hematopoiesis stem cells, Loss of stem cells in the testis,  activation in p53 KQ/- mice without robust p53 stabilization,p53-KQ/- mutant leads to effective suppression of tumor development in a pancreatic ductal adenocarcinoma mouse model, mutant proteins extended the life-span of a PDAC mouse model | PMID 33323382
- K379 ubiquitylation: QSTSRHKkTMVKKVG | process: transcription, altered | note: p53K6R (K378/383/369/379/367/370/R) mutant is still ubiquitinated and shows normal stability of p53 before and after DNA damage | PMID 15964796
- K379 acetylation: QSTSRHKkTMVKKVG | function: activity, induced; protein stabilization | process: cell differentiation, induced; apoptosis, induced; transcription, induced; transcription, inhibited | note: P53K Q/- mice died prematurely due to anemia, loss of hematopoiesis stem cells, Loss of stem cells in the testis,  activation in p53 KQ/- mice without robust p53 stabilization,p53-KQ/- mutant leads to effective suppression of tumor development in a pancreatic ductal adenocarcinoma mouse model, mutant proteins extended the life-span of a PDAC mouse model | PMID 10990460; 12356735; 17581637; 25758227; 30409903; 33323382
- K383 acetylation: RHKKTMVkKVGPDSD | function: activity, induced | process: apoptosis, induced; transcription, induced | note: P53K Q/- mice died prematurely due to anemia, loss of hematopoiesis stem cells, Loss of stem cells in the testis,  activation in p53 KQ/- mice without robust p53 stabilization,p53-KQ/- mutant leads to effective suppression of tumor development in a pancreatic ductal adenocarcinoma mouse model, mutant proteins extended the life-span of a PDAC mouse model | PMID 25758227; 33323382
- K383 ubiquitylation: RHKKTMVkKVGPDSD | process: transcription, altered | note: p53K6R (K378/383/369/379/367/370/R) mutant is still ubiquitinated and shows normal stability of p53 before and after DNA damage | PMID 15964796
- S389 phosphorylation: VKKVGPDsD______ | function: activity, induced | process: cell cycle regulation; apoptosis, altered; apoptosis, induced; transcription, induced; transcription, altered; cell growth, altered | other binding: DNA (induced) | note: induced by cyclin E oveerexpression in high density  cells; in response to pX | PMID 15361844; 15456863; 15867355; 18195040; 18606816; 8910602

Protein type: Activator; DNA-binding; Motility/polarity/chemotaxis; Nuclear receptor co-regulator; Transcription factor; Tumor suppressor
UniProt: P02340
